AMP biosynthesis via salvage pathway in Pseudomonas syringae pv. tomato (strain ATCC BAA-871 / DC3000)

Class: Purine metabolism

Sub-pathway: AMP from ADP
Step 1 of 1: Adenylate kinase, gene adk (PSPTO_1509), UniProt Q886R8, EC 2.7.4.3
  AMP + ATP = 2 ADP [RHEA:12973]
  Location: Cytoplasm
  Evidence for the pathway: by sequence model

Sub-pathway: AMP from adenine
Step 1 of 1: Adenine phosphoribosyltransferase, gene apt (PSPTO_1990), UniProt Q884U6, EC 2.4.2.7
  AMP + diphosphate = 5-phospho-alpha-D-ribose 1-diphosphate + adenine [RHEA:16609]
  Location: Cytoplasm
  Evidence for the pathway: by sequence model
